Automatic matches of the figure's words to Homo sapiens gene names (unchecked): KDM6B, CAV1, LIN28B, CBX5, COL6A1, RHOA, KLF4, KLF2, CXCL12, MIR4299, ZBTB4

Caption: Metastasis from other organs to lungs via exosomes. PMN: pre-metastatic niche. Breast (A), bone (B), and colorectal (C) mediate exosome transfer to the lungs. (A) miRNA-138-5p decreases the expression level of KDM6B affecting macrophage polarization. Cav-1 inhibition of the PTEN/CCL2/VEGF-A signaling pathway affects macrophage polarization and PMN formation. Let-7s drive the transformation of N2 neutrophils through Lin28B Wnt7a has an impact on PMN formation by activating PI3K/Akt/mTOR, leading to changes in the cytokine milieu of the lung prior to metastasis. Release of miRNA-223-3p by breast cancer cells via macrophage exosomes affects breast cancer lung metastasis by inhibiting Cbx5. (B) PD-L1 is released into the bloodstream as exosomes to induce macrophage polarization. Exosome-mediated Tim3 induces macrophage polarization. Rab22a-NeoF1 binds to PYK2, while PYK2 activates the RhoA signaling pathway to promote macrophage polarization. COL6A1 activates fibroblasts. They promotes bone cancer lung metastasis by secreting cytokines such as IL-4, IL-6, IL-10, TGF-β and VEGF. (C) miRNA-10a inhibits human lung fibroblasts and reduces the expression of IL-6, IL-8, and IL-1β, affecting PMN production. miRNA-25-3p reduces the expression of VEGFR2, ZO-1, occludin and Claudin5 through KLF2 and KLF4, and affects PMN generation. CXCL12 and CXCR7 are important components of PMN. miRNA-4299 increases expression levels through HIF-1α and promotes colorectal cancer lung metastasis through ZBTB4
Paper: Exosome tropism and various pathways in lung cancer metastasis. Hui Chen, et al. Front Immunol. 2025;16(NA). PMC11868168, F4
Pathway figure: Metastasis from other organs to lungs via exosomes
